Pathway figure: Open questions regarding NB–MSC interactions
Paper: Mesenchymal Stromal Cells in Neuroblastoma: Exploring Crosstalk and Therapeutic Implications. Caroline Hochheuser, et al. Stem Cells Dev.  January 15, 2021;30(2):59-78. PMC7826431, FIG. 3
Possible Homo sapiens genes, matched automatically to the figure's text: IGF1R, NOTCH2, STAT3, CCL5

Caption: Open questions regarding NB–MSC interactions. (A) Metastasis is dependent on the cell's capacity to migrate to distant sites. Whether MSCs are a source of TGF-β and MMP-9 or activate Notch signaling in NB cells, all of which are known to be involved in EMT and invasion in NB [,,], remains to be elucidated in NB. Furthermore, the PI3K/AKT pathway and STAT3 signaling have been implicated to contribute to EMT [,]. (B) Additional signaling between NB cells and MSCs through cytokines, chemokines, and growth factors (purple) might contribute to tumor proliferation and -survival. CCL5 [], MMPs [], and Notch signaling [] have been described to contribute to cancer cell motility, invasion, and differentiation into CAFs. MSC-derived IFNα, in contrast, was suggested to inhibit proliferation of cancer cells []. Furthermore, the cargo of exosomes derived from metastatic NB cells (red) and the signaling it induces in MSCs is an interesting field of research []. (C) To prevent EMDR and induction of dormancy through MSCs, the signaling components from MSCs contributing to these processes need to be studied in detail. It has been described that MSCs induce expression of S1PR1 in NB cells, which protected NB cells from drug-induced apoptosis through the JAK-STAT3 signaling pathway []. In breast cancer, miRNA-loaded exosomes promoted quiescence in tumor cells [,]. CAF, cancer-associated fibroblast; EMDR, environment-mediated drug resistance; IFNα, interferon α; RTK, receptor tyrosine kinases. Color images are available online.
